Reaction: 6-alpha-OH-gliclazide (MNXM1091993) + NADP(+) (MNXM5) + H2O (WATER) = gliclazide (MNXM55072) + O2 (MNXM735438) + NADPH (MNXM738702)
Not balanced or not checked.
Compounds:
- 6-alpha-OH-gliclazide (MNXM1091993; biggM:6ahglz)
- NADP(+) (MNXM5; chebi:58349), C21H25N7O17P3, charge -3, SMILES NC(=O)C1=CC=C[N+]([C@@H]2O[C@H](COP(=O)([O-])OP(=O)([O-])OC[C@H]3O[C@@H](N4C=NC5=C4N=CN=C5N)[C@H](OP(=O)([O-])[O-])[C@@H]3O)[C@@H](O)[C@H]2O)=C1
- H2O (WATER; mnx:WATER), H2O, charge 0, SMILES [H]O[H]
- gliclazide (MNXM55072; chebi:31654), C15H21N3O3S, charge 0, SMILES CC1=CC=C(S(=O)(=O)NC(=O)NN2CC3CCCC3C2)C=C1
- O2 (MNXM735438; chebi:15379), O2, charge 0, SMILES O=O
- NADPH (MNXM738702; chebi:57783), C21H26N7O17P3, charge -4, SMILES NC(=O)C1=CN([C@@H]2O[C@H](COP(=O)([O-])OP(=O)([O-])OC[C@H]3O[C@@H](N4C=NC5=C4N=CN=C5N)[C@H](OP(=O)([O-])[O-])[C@@H]3O)[C@@H](O)[C@H]2O)C=CC1

The same reaction in each source database:
- BiGG: H2O H2O + Nicotinamide adenine dinucleotide phosphate + 6-alpha-OH-gliclazide = H+ + Nicotinamide adenine dinucleotide phosphate - reduced + O2 O2 + Gliclazide

Names: Oxidation of gliclazide to 6-alpha-OH-gliclazide in hepatocytes

Source identifiers: BiGG 6AHGLZhr
MetaNetX MNXR154074
